MNXR195679: cinnamoyl-CoA reductase

Reaction: feruloyl-CoA + NADPH = 3 H(+) + NADP(+) + CoA + (E)-coniferaldehyde
Mass and charge balanced.
Compounds:
- feruloyl-CoA (MNXM1369394; chebi:14261), C31H44N7O19P3S, charge 0, SMILES COC1=C(O)C=CC(C=CC(=O)SCCNC(=O)CCNC(=O)[C@H](O)C(C)(C)COP(=O)(O)OP(=O)(O)OC[C@H]2O[C@@H](N3C=NC4=C3N=CN=C4N)[C@H](O)[C@@H]2OP(=O)(O)O)=C1
- NADPH (MNXM738702; chebi:57783), C21H26N7O17P3, charge -4, SMILES NC(=O)C1=CN([C@@H]2O[C@H](COP(=O)([O-])OP(=O)([O-])OC[C@H]3O[C@@H](N4C=NC5=C4N=CN=C5N)[C@H](OP(=O)([O-])[O-])[C@@H]3O)[C@@H](O)[C@H]2O)C=CC1
- H(+) (MNXM1; mnx:PROTON), H, charge 1, SMILES [H+]
- NADP(+) (MNXM5; chebi:58349), C21H25N7O17P3, charge -3, SMILES NC(=O)C1=CC=C[N+]([C@@H]2O[C@H](COP(=O)([O-])OP(=O)([O-])OC[C@H]3O[C@@H](N4C=NC5=C4N=CN=C5N)[C@H](OP(=O)([O-])[O-])[C@@H]3O)[C@@H](O)[C@H]2O)=C1
- CoA (MNXM727276; chebi:57287), C21H32N7O16P3S, charge -4, SMILES CC(C)(COP(=O)([O-])OP(=O)([O-])OC[C@H]1O[C@@H](N2C=NC3=C2N=CN=C3N)[C@H](O)[C@@H]1OP(=O)([O-])[O-])[C@@H](O)C(=O)NCCC(=O)NCCS
- (E)-coniferaldehyde (MNXM858; chebi:16547), C10H10O3, charge 0, SMILES COC1=CC(/C=C/C=O)=CC=C1O
EC numbers: 1.2.1.44 (cinnamoyl-CoA reductase)

The same reaction in each source database:
- SABIO-RK 2166: NADP+ + Coenzyme A + Coniferaldehyde = H+ + NADPH + Feruloyl-CoA
